LPS core biosynthesis in Salmonella typhi

Class: Bacterial outer membrane biogenesis

Member: Phosphoheptose isomerase, gene gmhA (STY0355), UniProt P63222, EC 5.3.1.28
  2 D-sedoheptulose 7-phosphate = D-glycero-alpha-D-manno-heptose 7-phosphate + D-glycero-beta-D-manno-heptose 7-phosphate [RHEA:27489]
  Cofactors: Zn(2+)
  Location: Cytoplasm
Member: D-glycero-beta-D-manno-heptose-1,7-bisphosphate 7-phosphatase, gene gmhB (STY0275), UniProt Q8Z989, EC 3.1.3.82
  D-glycero-beta-D-manno-heptose 1,7-bisphosphate + H2O = D-glycero-beta-D-manno-heptose 1-phosphate + phosphate [RHEA:28518] PMID:25848029
  Cofactors: Mg(2+), Zn(2+)
  Location: Cytoplasm
Member: ADP-L-glycero-D-manno-heptose-6-epimerase, gene hldD (STY4085), UniProt P67913, EC 5.1.3.20
  ADP-D-glycero-beta-D-manno-heptose = ADP-L-glycero-beta-D-manno-heptose [RHEA:17577]
  Cofactors: NADP(+)
Member: Bifunctional protein HldE, gene hldE (STY3379), UniProt Q8XEW9, EC 2.7.1.167, 2.7.7.70
  D-glycero-beta-D-manno-heptose 7-phosphate + ATP = D-glycero-beta-D-manno-heptose 1,7-bisphosphate + ADP + H(+) [RHEA:27473]
  D-glycero-beta-D-manno-heptose 1-phosphate + ATP + H(+) = ADP-D-glycero-beta-D-manno-heptose + diphosphate [RHEA:27465]
  Function: Catalyzes the phosphorylation of D-glycero-D-manno-heptose 7-phosphate at the C-1 position to selectively form D-glycero-beta-D-manno-heptose-1,7-bisphosphate.
  Function: Catalyzes the ADP transfer from ATP to D-glycero-beta-D-manno-heptose 1-phosphate, yielding ADP-D-glycero-beta-D-manno-heptose.
